# 3-O-acetylpapaveroxine carboxylesterase
EC 3.1.1.105
Class: Hydrolases > Acting on ester bonds > Carboxylic-ester hydrolases
Systematic name: 3-O-acetylpapaveroxine acetatehydrolase
Also called: CXE1 (gene name)

Reaction
  3-O-acetylpapaveroxine + H2O = narcotine hemiacetal + acetate

Reactions in KEGG
  3-O-Acetylpapaveroxine + H2O <=> Papaveroxine + Acetate (R11693)
  4'-O-Desmethyl-3-O-acetylpapaveroxine + H2O <=> 4'-O-Desmethylpapaveroxine + Acetate (R11694)
  3-O-Acetylpapaveroxine + H2O <=> Narcotine hemiacetal + Acetate (R12347)

Substrates
  3-O-acetylpapaveroxine; H2O

Products
  narcotine hemiacetal; acetate

Pathways
  Isoquinoline alkaloid biosynthesis (map00950)
  Metabolic pathways (map01100)
  Biosynthesis of secondary metabolites (map01110)

Comment
  The enzyme, characterized from the plant Papaver somniferum (opium poppy), participates in the biosynthesis of the isoquinoline alkaloid noscapine.

Orthologs
  3-O-acetylpapaveroxine carboxylesterase (CXE1, K22097)

History
  EC 3.1.1.105 created 2019

References
  Dang TT et al. Acetylation serves as a protective group in noscapine biosynthesis in opium poppy. Nat Chem Biol 11:104-6 (2015) PMID:25485687
  Park MR et al. Heterodimeric O-methyltransferases involved in the biosynthesis of noscapine in opium poppy. Plant J 95:252-267 (2018) PMID:29723437
